Blood coagulation
Source: PANTHER, through Pathway Commons. Organism: Homo sapiens.
Genes (38): APP, F10, F12, F13B, F2, F2R, F2RL3, F3, F7, F8, F9, FGA, FGB, FGG, GP1BA, GP1BB, GP5, GP9, ITGA2B, KLKB1, KNG1, PLAT, PLAU, PLAUR, PLG, PROC, PROCR, PROS1, PROZ, SERPINA1, SERPINA10, SERPINB2, SERPINC1, SERPINE1, SERPINF2, TFPI, THBD, VWF
Small molecules (3): calcium(2+); heparan; zinc(2+)
These relations were computed from reaction records, so a cited paper may support only one of the underlying steps.

Relations between its molecules:
heparan affects F12, F2, F3, F7, F9, SERPINC1.
zinc(2+) affects F12, F9, KLKB1; KNG1 [PMID 500690, 8195709, 8710908, 11986212].
calcium(2+) affects F10, F2, F3, F7, PROZ, SERPINA10, TFPI, THBD; F8 [PMID 1569180, 1569181, 1851341, 1902833, 1930190, 1973901 and 32 more]; F9 [PMID 271951, 659613, 681330, 2040636, 2162822, 2248955 and 29 more]; PROC, PROCR [PMID 7929370, 8816778, 11238108, 24741378].
Each of APP, SERPINA10 changes the state of F9.
F10 changes the state of F2 [PMID 3052293, 14982929, 25325928, 25352938]; PLAT.
F12 changes the state of F9, KLKB1, KNG1.
F2 changes the state of F13B [PMID 1930190, 2384594, 2866798, 9459334, 9469622, 11833835 and 2 more]; F2RL3 [PMID 1672265, 9087410, 9618465, 9716134, 10766244, 10779527 and 2 more]; F2R [PMID 1310695, 1313429, 1328213, 1652467, 1654318, 1672265 and 11 more]; F8 [PMID 1569180, 1569181, 1851341, 1930190, 1973901, 2104766 and 25 more]; PROC, PROCR [PMID 468991, 2538457]; VWF [PMID 1569180, 1569181, 1851341, 1930190, 1973901, 2104766 and 22 more].
Each of F3, F7 changes the state of F10 [PMID 2110473, 2248955, 3275472, 3527261, 6980899, 8578528 and 8 more]; F9 [PMID 271951, 659613, 681330, 2040636, 2248955, 2994716 and 14 more].
Each of F8, F9 changes the state of F10 [PMID 1346975, 1594597, 1907972, 1931959, 1958666, 2104832 and 29 more].
KLKB1 changes the state of F12 [PMID 874082, 1066663, 3886654, 6604055, 7391081, 11204562 and 5 more]; PLAT, PLAU.
PLAT changes the state of PLG [PMID 2318848, 2496749, 2962641, 7199524, 9886297, 23193360 and 1 more].
PLAU changes the state of PLG [PMID 1829461, 2521625, 2935528, 3813534, 4263615, 6891264 and 4 more].
PLG changes the state of PLAT [PMID 2496749, 2962641]; PLAU [PMID 1829461, 2521625, 2935528, 3023326, 6749491, 6754569 and 1 more].
PROC changes the state of F10, F9; F8 [PMID 1902833, 1930190, 2384594, 2502206, 2505252, 3082357 and 13 more].
PROS1 changes the state of F10 [PMID 2110473, 2248955, 6980899, 8578528, 19846852, 20605624 and 6 more]; F8 [PMID 1902833, 7499257, 8144529, 8822928, 10688829, 12595311 and 2 more]; F9.
SERPINA1 changes the state of F2.
SERPINB2 changes the state of PLAT.
SERPINC1 changes the state of F12, F2, F3, F7, F9.
SERPINE1 changes the state of PLAT, PLAU.
SERPINF2 changes the state of PLG.
THBD changes the state of PROC, PROCR [PMID 468991, 2538457].
calcium(2+) is consumed under control of PROC, PROS1 [PMID 2538457, 7499257, 7673148, 7989361, 16935856, 21730834].
Found in complexes with one another: F10, F3, F7, TFPI [PMID 7662667, 12787023].
Found in complexes with one another: F10, PROZ, SERPINA10.
Found in complexes with one another: GP1BA, GP1BB, GP5, GP9, VWF [PMID 7887899, 14681455, 16293600, 23336709, 25297919].
Found in complexes with one another: F8, VWF.
Found in complexes with one another: FGA, ITGA2B.
Found in complexes with one another: FGB, ITGA2B.
Found in complexes with one another: FGG, ITGA2B.
Found in complexes with one another: F8, F9.
Found in complexes with one another: F9, KNG1.
Found in complexes with one another: KLKB1, KNG1.
Found in complexes with one another: PROC, PROCR.
Found in complexes with one another: PROC, PROS1.
Found in complexes with one another: F2, THBD.
Found in complexes with one another: PLAU, PLAUR [PMID 1689240, 3920216, 10092105, 10722842, 14681455, 16456079 and 6 more].